UDP-alpha-D-glucose:7-deoxyloganetin O-D-glucosyltransferase
KEGG reaction R10835

Equation
UDP-glucose + 7-Deoxyloganetin <=> UDP + Deoxyloganin

Compounds
* UDP (C00015, C9H14N2O12P2)
* UDP-glucose (C00029, C15H24N2O17P2)
* Deoxyloganin (C06071, C17H26O9)
* 7-Deoxyloganetin (C20790, C11H16O4)

Substrate-product pairs
* UDP / UDP-glucose (RC00005)
* Deoxyloganin / 7-Deoxyloganetin (RC00049)

Pathways
* Monoterpenoid biosynthesis (map00902)
* Metabolic pathways (map01100)
* Biosynthesis of secondary metabolites (map01110)

Enzymes
* 7-deoxyloganetin glucosyltransferase (EC 2.4.1.324)

Orthologs
* 7-deoxyloganetin glucosyltransferase (UGT85A23_24, K21374)

Cross-references
* RHEA: 39902
